Network: Double Holliday junction dissolution
KEGG network element N01447, Homo sapiens
Type: Reference

## Definition
BLM == TOP3A == RMI

## Steps
Step 1: BLM forms a complex with TOP3A.
Step 2: TOP3A forms a complex with RMI (RMI1+RMI2).

## Genes
  BLM; BLM RecQ like helicase (GeneID 641)
  TOP3A; DNA topoisomerase III alpha (GeneID 7156)
  RMI1; RecQ mediated genome instability 1 (GeneID 80010)
  RMI2; RecQ mediated genome instability 2 (GeneID 116028)

## Network maps
  Double-strand break repair (nt06506)

## Pathways
  Homologous recombination (hsa03440)
  Fanconi anemia pathway (hsa03460)

## References
  Mota MBS et al. DNA damage response and repair in perspective: Aedes aegypti, Drosophila melanogaster and Homo sapiens. Parasit Vectors 12:533 (2019) doi:10.1186/s13071-019-3792-1
  Scully R et al. DNA double-strand break repair-pathway choice in somatic mammalian cells. Nat Rev Mol Cell Biol 20:698-714 (2019) doi:10.1038/s41580-019-0152-0
